Organism: Elusimicrobium minutum (strain Pei191)

Sub-pathway: glycine from L-serine
Step 1 of 1: Serine hydroxymethyltransferase, gene glyA (Emin_1463), UniProt B2KER5, EC 2.1.2.1
  (6R)-5,10-methylene-5,6,7,8-tetrahydrofolate + glycine + H2O = (6S)-5,6,7,8-tetrahydrofolate + L-serine [RHEA:15481]
  Cofactors: pyridoxal 5'-phosphate
  Location: Cytoplasm
  Function: Catalyzes the reversible interconversion of serine and glycine with tetrahydrofolate (THF) serving as the one-carbon carrier. This reaction serves as the major source of one-carbon groups required for the biosynthesis of purines, thymidylate, methionine, and other important biomolecules. Also exhibits THF-independent aldolase activity toward beta-hydroxyamino acids, producing glycine and aldehydes, via a retro-aldol mechanism.
  Evidence for the pathway: by sequence model

Pathway: glycine biosynthesis (amino-acid biosynthesis) in Elusimicrobium minutum (strain Pei191).
